H60b (MGI:MGI:3649078)
GO-CAM causal activity model. Organism: Mus musculus.

Annotated activities:
- H60b acts causally upstream of or within natural killer cell mediated cytotoxicity [physical interaction: PMID 18209064]
- H60b has natural killer cell lectin-like receptor binding; input Klrk1 [physical interaction: PMID 18209064]
Other statements:
- H60b (located in membrane) [direct assay: PMID 18209064]